Demethylsulochrin (cpd11186) in ModelSEED biochemistry

formula C16H13O7, charge -1, mass 317.0; SMILES COc1cc(O)cc(C(=O)[O-])c1C(=O)c1c(O)cc(C)cc1O; InChIKey XMNMFMYKFRXRFH-UHFFFAOYSA-M

Synonyms: 5-hydroxy-2-(2-hydroxy-4-methyl-6-oxidobenzoyl)-3-methoxybenzoate; desmethylsulochrin

KEGG C15504; MetaCyc DESMETHYLSULOCHRIN; ChEBI 77886

Formed in:
- NADPH + O2 + Questin => NADP + Demethylsulochrin (rxn01744, EC 1.14.13.43)
Consumed in:
- S-Adenosyl-L-methionine + Demethylsulochrin <=> S-Adenosyl-homocysteine + Sulochrin (rxn47685)